Relations of Homo sapiens PDE4D in Recon X, through Pathway Commons
These relations were computed from reaction records, so a cited paper may support only one of the underlying steps.

PDE4D catalyses a step that follows the step catalysed by ADCY1 [PMID 1427768, 1677768, 2001286, 2114169, 3104109, 6328915 and 60 more]; ADCY10 [PMID 1427768, 1677768, 2001286, 2114169, 3104109, 6328915 and 60 more]; ADCY3 [PMID 1427768, 1677768, 2001286, 2114169, 3104109, 6328915 and 61 more]; ADCY4 [PMID 1427768, 1677768, 2001286, 2114169, 3104109, 6328915 and 60 more]; ADCY5 [PMID 1427768, 1677768, 2001286, 2114169, 3104109, 6328915 and 60 more]; ADCY6 [PMID 1427768, 1677768, 2001286, 2114169, 3104109, 6328915 and 60 more]; ADCY7 [PMID 1427768, 1677768, 2001286, 2114169, 3104109, 6328915 and 60 more]; ADCY9 [PMID 1427768, 1677768, 2001286, 2114169, 3104109, 6328915 and 60 more].
PDE4D catalyses a step that precedes the step catalysed by AACS [PMID 8884271, 9210593, 9419816, 10725373, 10872825, 10906126 and 14 more]; ACSL1 [PMID 8884271, 9210593, 9419816, 10725373, 10872825, 10906126 and 14 more]; ACSL3 [PMID 8884271, 9210593, 9419816, 10725373, 10872825, 10906126 and 14 more]; ACSL4 [PMID 8884271, 9210593, 9419816, 10725373, 10872825, 10906126 and 14 more]; AK1 [PMID 8884271, 9210593, 9419816, 10725373, 10872825, 10906126 and 13 more]; AK5 [PMID 8884271, 9210593, 9419816, 9434148, 10725373, 10872825 and 14 more]; AK7 [PMID 8884271, 9210593, 9419816, 10725373, 10872825, 10906126 and 13 more]; ALDH1A3 [PMID 8884271, 9210593, 9419816, 10725373, 10872825, 10906126 and 15 more]; ALDH3A1 [PMID 8884271, 9210593, 9419816, 10725373, 10872825, 10906126 and 15 more]; ALDH3B1 [PMID 8884271, 9210593, 9419816, 10725373, 10872825, 10906126 and 15 more]; ALDH3B2 [PMID 8884271, 9210593, 9419816, 10725373, 10872825, 10906126 and 15 more]; AMPD1 [PMID 1400401, 1429593, 2345176, 8562305, 8884271, 9102399 and 26 more]; AMPD2 [PMID 1400401, 1429593, 2345176, 8562305, 8884271, 9102399 and 26 more]; AMPD3 [PMID 1400401, 1429593, 2345176, 8562305, 8884271, 9102399 and 26 more]; BAAT [PMID 8884271, 9210593, 9419816, 10725373, 10872825, 10906126 and 14 more]; FASN [PMID 8884271, 9210593, 9419816, 9759482, 10725373, 10872825 and 16 more]; GPD2 [PMID 1924964, 2009071, 2884217, 7341659, 8884271, 9210593 and 18 more]; LEFTY1 [PMID 438652, 6173037, 8884271, 9210593, 9419816, 10725373 and 18 more]; NT5C2 [PMID 8884271, 9210593, 9419816, 10725373, 10872825, 10906126 and 14 more]; OXSM [PMID 8884271, 9210593, 9419816, 9759482, 10725373, 10872825 and 16 more]; PRPS1 [PMID 8884271, 9210593, 9419816, 10725373, 10872825, 10906126 and 13 more]; PRPS2 [PMID 8884271, 9210593, 9419816, 10725373, 10872825, 10906126 and 13 more]; PYCR1 [PMID 438652, 6173037, 8884271, 9210593, 9419816, 10725373 and 18 more]; PYCR2 [PMID 438652, 6173037, 8884271, 9210593, 9419816, 10725373 and 18 more]; PYCR3 [PMID 438652, 6173037, 8884271, 9210593, 9419816, 10725373 and 18 more].
PDE4D catalyses a step that precedes the step catalysed by SLC27A2 [PMID 8884271, 9210593, 9419816, 10725373, 10872825, 10906126 and 13 more].
PDE4D controls consumption of 3',5'-cyclic AMP(1-) [PMID 8562305, 8884271, 9102399, 9210593, 9371714, 9419816 and 22 more].
PDE4D controls production of adenosine 5'-monophosphate [PMID 8884271, 9210593, 9419816, 10725373, 10872825, 10906126 and 13 more].